Predicted co-regulation of genes in the MAPK signaling pathway targeted by downregulated miRNAs in BAT during torpor
PMC4411486

Possible Homo sapiens genes, matched automatically to the figure's text: DAO, GRB2, FOS, MAX, CD14, TAB2, ECT
